Peptidoglycan biosynthesis in Aliivibrio fischeri (strain ATCC 700601 / ES114) (Vibrio fischeri)

Class: Cell wall biogenesis

Member: D-alanine--D-alanine ligase, gene ddl (VF_A0570), UniProt Q5E006, EC 6.3.2.4
  2 D-alanine + ATP = D-alanyl-D-alanine + ADP + phosphate + H(+) [RHEA:11224]
  Cofactors: Mg(2+), Mn(2+)
  Location: Cytoplasm
  Evidence for the pathway: by sequence model
Member: Phospho-N-acetylmuramoyl-pentapeptide-transferase, gene mraY (VF_2204), UniProt Q5E2P7, EC 2.7.8.13
  UDP-N-acetyl-alpha-D-muramoyl-L-alanyl-gamma-D-glutamyl-meso-2,6-diaminopimeloyl-D-alanyl-D-alanine + di-trans,octa-cis-undecaprenyl phosphate = di-trans,octa-cis-undecaprenyl diphospho-N-acetyl-alpha-D-muramoyl-L-alanyl-D-glutamyl-meso-2,6-diaminopimeloyl-D-alanyl-D-alanine + UMP [RHEA:28386]
  Cofactors: Mg(2+)
  Location: Cell inner membrane; Multi-pass membrane protein
  Function: Catalyzes the initial step of the lipid cycle reactions in the biosynthesis of the cell wall peptidoglycan: transfers peptidoglycan precursor phospho-MurNAc-pentapeptide from UDP-MurNAc-pentapeptide onto the lipid carrier undecaprenyl phosphate, yielding undecaprenyl-pyrophosphoryl-MurNAc-pentapeptide, known as lipid I.
  Evidence for the pathway: by sequence model
Member: UDP-N-acetylglucosamine 1-carboxyvinyltransferase, gene murA (VF_0401), UniProt Q5E7V0, EC 2.5.1.7
  phosphoenolpyruvate + UDP-N-acetyl-alpha-D-glucosamine = UDP-N-acetyl-3-O-(1-carboxyvinyl)-alpha-D-glucosamine + phosphate [RHEA:18681]
  Location: Cytoplasm
  Evidence for the pathway: by sequence model
Member: UDP-N-acetylenolpyruvoylglucosamine reductase, gene murB (VF_2426), UniProt Q5E225, EC 1.3.1.98
  UDP-N-acetyl-alpha-D-muramate + NADP(+) = UDP-N-acetyl-3-O-(1-carboxyvinyl)-alpha-D-glucosamine + NADPH + H(+) [RHEA:12248]
  Cofactors: FAD
  Location: Cytoplasm
  Function: Cell wall formation.
  Evidence for the pathway: by sequence model
Member: UDP-N-acetylmuramate--L-alanine ligase, gene murC (VF_2200), UniProt Q5E2Q1, EC 6.3.2.8
  UDP-N-acetyl-alpha-D-muramate + L-alanine + ATP = UDP-N-acetyl-alpha-D-muramoyl-L-alanine + ADP + phosphate + H(+) [RHEA:23372]
  Location: Cytoplasm
  Function: Cell wall formation.
  Evidence for the pathway: by sequence model
Member: UDP-N-acetylmuramoylalanine--D-glutamate ligase, gene murD (VF_2203), UniProt Q5E2P8, EC 6.3.2.9
  UDP-N-acetyl-alpha-D-muramoyl-L-alanine + D-glutamate + ATP = UDP-N-acetyl-alpha-D-muramoyl-L-alanyl-D-glutamate + ADP + phosphate + H(+) [RHEA:16429]
  Location: Cytoplasm
  Function: Cell wall formation. Catalyzes the addition of glutamate to the nucleotide precursor UDP-N-acetylmuramoyl-L-alanine (UMA).
  Evidence for the pathway: by sequence model
Member: UDP-N-acetylglucosamine--N-acetylmuramyl-(pentapeptide) pyrophosphoryl-undecaprenol N-acetylglucosamine transferase, gene murG (VF_2201), UniProt Q5E2Q0, EC 2.4.1.227
  di-trans,octa-cis-undecaprenyl diphospho-N-acetyl-alpha-D-muramoyl-L-alanyl-D-glutamyl-meso-2,6-diaminopimeloyl-D-alanyl-D-alanine + UDP-N-acetyl-alpha-D-glucosamine = di-trans,octa-cis-undecaprenyl diphospho-[N-acetyl-alpha-D-glucosaminyl-(1->4)]-N-acetyl-alpha-D-muramoyl-L-alanyl-D-glutamyl-meso-2,6-diaminopimeloyl-D-alanyl-D-alanine + UDP + H(+) [RHEA:31227]
  Location: Cell inner membrane; Peripheral membrane protein; Cytoplasmic side
  Evidence for the pathway: by sequence model
Member: Glutamate racemase, gene murI (VF_2433), UniProt Q5E218, EC 5.1.1.3
  L-glutamate = D-glutamate [RHEA:12813]
  Function: Provides the (R)-glutamate required for cell wall biosynthesis.
  Evidence for the pathway: by sequence model
